Cadmium
Longpotamon honanense, Comparative Toxicogenomics Database, MeSH D002104

Cadmium results in increased activity of protein:
- CASP3, CASP8, CASP9 (PMID 22692000)
- CAT (PMID 23737962)

Cadmium affects the expression of mRNA:
- COX1 (PMID 25728996)

Cadmium affects the activity of protein:
- GPT (PMID 25728996)

Cadmium results in increased expression of mRNA:
- MT (PMID 25728996)

Interactions in context:
- 1,3-dimethylthiourea inhibits the reaction [Cadmium results in increased activity of CASP3 protein] (PMID 22692000)
- Acetylcysteine inhibits the reaction [Cadmium results in increased activity of CASP3 protein] (PMID 22692000)
- 1,3-dimethylthiourea inhibits the reaction [Cadmium results in increased activity of CASP9 protein] (PMID 22692000)
- Acetylcysteine inhibits the reaction [Cadmium results in increased activity of CASP9 protein] (PMID 22692000)

Effects on cell and tissue processes:
- 1,3-dimethylthiourea inhibits the reaction [Cadmium results in increased apoptotic process], in Gills (PMID 22692000)
- Acetylcysteine inhibits the reaction [Cadmium results in increased apoptotic process], in Gills (PMID 22692000)
- Cadmium results in increased apoptotic process, in Gills, Epithelial Cells (PMID 23737962)
- Cadmium results in increased apoptotic process, in Gills (PMID 22692000)
- 1,3-dimethylthiourea inhibits the reaction [Cadmium results in increased cellular response to DNA damage stimulus], in Gills (PMID 22692000)
- Acetylcysteine inhibits the reaction [Cadmium results in increased cellular response to DNA damage stimulus], in Gills (PMID 22692000)
- Cadmium results in increased cellular response to DNA damage stimulus, in Gills (PMID 22692000)
- Cadmium results in increased glutathione biosynthetic process, in Ovary (PMID 25728996)
- Cadmium results in increased glutathione peroxidase activity, in Gills (PMID 23737962)
- 1,3-dimethylthiourea inhibits the reaction [Cadmium results in increased hydrogen peroxide biosynthetic process], in Gills (PMID 22692000)
- Acetylcysteine inhibits the reaction [Cadmium results in increased hydrogen peroxide biosynthetic process], in Gills (PMID 22692000)
- Cadmium results in increased hydrogen peroxide biosynthetic process, in Gills (PMID 22692000, 23737962)
- Cadmium results in increased lipid catabolic process, in Ovary (PMID 25728996)
- Cadmium results in increased lipid catabolic process, in Gills (PMID 23737962)
- Cadmium affects regulation of mitochondrial membrane potential, in Ovary (PMID 25728996)
- Cadmium results in increased superoxide dismutase activity, in Gills (PMID 23737962)
